Pathway figure: Expression Profiling of Differentiating Emerin-Null Myogenic Progenitor Identifies Molecular Pathways Implicated in Their Impaired Differentiation
Paper: Expression Profiling of Differentiating Emerin-Null Myogenic Progenitor Identifies Molecular Pathways Implicated in Their Impaired Differentiation. Ashvin Iyer, et al. Cells. 2017 Dec;6(4):38. PMC5755497
Automatic matches of the figure's words to Homo sapiens gene names (unchecked): BMP4, BMP5, APC, GDF2, BMP10, BMP6, GDF1, BMP3, TGFBR2, BMP8A, BMP2, ZIC3, BMP7, TGFBR3, UTF1, SALL4, SMAD1, SMAD2, SMAD3, GDF6, BMP1, NANOG, NODAL, SMAD6, SMAD7, SMAD9, AXIN1, AXIN2, GDF7, SOX2, SPHK1, TGFB1, TGFB2, TGFB3, TGFBR1, SMAD4, SMAD5, PHGDH, PDGFRA, PDGFRB, BMP8B, GDF5, BMP15, GDF3, DVL1, FGF4, GSK3A, GSK3B, AKT3, PDK1, INHBA, INHBB, MBTPS1, AKT1, AKT2

Caption: Ingenuity pathway analysis of differentially expressed genes unique to wildtype cells during transition from day 0 to day 1 of differentiation. (A) Human Embryonic Stem Cell Pluripotency was identified as a top canonical pathway containing differentially expressed genes unique to wildtype cells. The network was generated through the use of ingenuity pathway analysis (IPA) (Ingenuity Systems, www.ingenuity.com) on normalized mRNA values. Nodes represent molecules in a pathway, while the biological relationship between nodes is represented by a line (edge). Edges are supported by at least one reference in the Ingenuity Knowledge Base. The intensity of color in a node indicates the degree of up- (red) or down- (green) regulation. Nodes are displayed using shapes that represent the functional class of a gene product (Circle = Other, Nested Circle = Group or Complex, Rhombus = Peptidase, Square = Cytokine, Triangle = Kinase, Vertical ellipse = Transmembrane receptor). Edges are marked with symbols to represent the relationship between nodes (Line only = Binding only, Flat line = inhibits, Solid arrow = Acts on, Solid arrow with flat line = inhibits and acts on, Open circle = leads to, Open arrow = translocates to). (B) Biological Functional Analysis using IPA predicts activation of cell cycle progression from differentially expressed genes unique to wildtype cells during transition from day 0 to day 1 of differentiation (p-value: <0.05). The figure represents genes that are associated with a particular biological function that are altered in the uploaded dataset. Genes that are up-regulated are displayed within red nodes and those down-regulated are displayed within green nodes. The intensity of the color in a node indicates the degree of up-(red) or down-(green) regulation. The shapes of the nodes reflect the functional class of each gene product: transcriptional regulator (horizontal ellipse), transmembrane receptor (vertical ellipse), enzyme (vertical rhombus), cytokine/growth factor (square), kinase (inverted triangle) and complex/group/other (circle). An orange line indicates predicted upregulation, whereas a blue line indicates predicted downregulation. A yellow line indicates expression being contradictory to the prediction. Gray line indicates that direction of change is not predicted. Solid or broken edges indicate direct or indirect relationship, respectively.
